(20S)-hydroxypregn-4-en-3-one + NADP(+) = progesterone + NADPH + H(+)
Rhea reaction RHEA:42112

Participants:
- (20S)-hydroxypregn-4-en-3-one [(20S)-20-hydroxypregn-4-en-3-one]: CHEBI:28453; formula C21H32O2, charge 0; SMILES C[C@H](O)[C@H]1CC[C@H]2[C@@H]3CCC4=CC(=O)CC[C@]4(C)[C@H]3CC[C@]12C
- NADP(+) [NADP(3−)]: CHEBI:58349; formula C21H25N7O17P3, charge -3; SMILES NC(=O)c1ccc[n+]([C@@H]2O[C@H](COP(=O)([O-])OP(=O)([O-])OC[C@H]3O[C@@H](n4cnc5c(N)ncnc54)[C@H](OP(=O)([O-])[O-])[C@@H]3O)[C@@H](O)[C@H]2O)c1
- progesterone: CHEBI:17026; formula C21H30O2, charge 0; SMILES CC(=O)[C@H]1CC[C@H]2[C@@H]3CCC4=CC(=O)CC[C@]4(C)[C@H]3CC[C@]12C
- NADPH [NADPH(4−)]: CHEBI:57783; formula C21H26N7O17P3, charge -4; SMILES NC(=O)C1=CN([C@@H]2O[C@H](COP(=O)([O-])OP(=O)([O-])OC[C@H]3O[C@@H](n4cnc5c(N)ncnc54)[C@H](OP(=O)([O-])[O-])[C@@H]3O)[C@@H](O)[C@H]2O)C=CC1
- H(+) [hydron]: CHEBI:15378; formula H, charge 1; SMILES [H+]
Reaction SMILES (left to right): [H][C@@]12CCC3=CC(=O)CC[C@]3(C)[C@@]1([H])CC[C@@]1(C)[C@@]2([H])CC[C@]1([H])[C@H](C)O.NC(=O)C1=CC=C[N+]([C@@H]2O[C@H](COP(=O)([O-])OP(=O)([O-])OC[C@H]3O[C@@H](N4C=NC5=C4N=CN=C5N)[C@H](OP(=O)([O-])[O-])[C@@H]3O)[C@@H](O)[C@H]2O)=C1>>[H][C@@]12CCC3=CC(=O)CC[C@]3(C)[C@@]1([H])CC[C@]1(C)[C@@H](C(C)=O)CC[C@@]21[H].NC(=O)C1=CN([C@@H]2O[C@H](COP(=O)([O-])OP(=O)([O-])OC[C@H]3O[C@@H](N4C=NC5=C4N=CN=C5N)[C@H](OP(=O)([O-])[O-])[C@@H]3O)[C@@H](O)[C@H]2O)C=CC1.[H+]
Status: approved, chemically balanced.

Enzymes curated in Swiss-Prot (12 proteins, 5 organisms):
- Homo sapiens (Human): AKR1C4, Aldo-keto reductase family 1 member C4 (P17516; physiological direction right-to-left; experimental; PMID:10998348, PMID:11158055); AKR1C3, Aldo-keto reductase family 1 member C3 (P42330; physiological direction right-to-left; experimental; PMID:10998348, PMID:20036328); AKR1C2, Aldo-keto reductase family 1 member C2 (P52895; physiological direction right-to-left; experimental; PMID:10998348, PMID:24434280); AKR1C1, Aldo-keto reductase family 1 member C1 (Q04828; physiological direction right-to-left; experimental; PMID:10998348, PMID:11013348, PMID:12604236)
- Macaca fuscata fuscata (Japanese macaque): AKR1C4, Aldo-keto reductase family 1 member C4 (Q95JH4; physiological direction right-to-left; experimental; PMID:15618685); AKR1C1, Aldo-keto reductase family 1 member C1 (Q95JH6; physiological direction right-to-left; by similarity)
- Bos taurus (Bovine): AKR1C3, Aldo-keto reductase family 1 member C3 (P05980; physiological direction right-to-left; by similarity); AKR1C4, Aldo-keto reductase family 1 member C4 (P52898; physiological direction right-to-left; by similarity)
- Macaca fascicularis (Crab-eating macaque) (Cynomolgus monkey): AKR1C4, Aldo-keto reductase family 1 member C4 (Q95JH5; physiological direction right-to-left; by similarity); AKR1C1, Aldo-keto reductase family 1 member C1 (Q95JH7; physiological direction right-to-left; by similarity)
- Pongo abelii (Sumatran orangutan) (Pongo pygmaeus abelii): AKR1C3, Aldo-keto reductase family 1 member C3 (Q5R7C9; physiological direction right-to-left; by similarity); AKR1C1, Aldo-keto reductase family 1 member C1 (Q5REQ0; physiological direction right-to-left; by similarity)

Literature: PMID:20036328, PMID:10998348, PMID:12604236
